regulatory peptide PapR
KEGG ortholog K20390
Symbol: papR

Pathways:
  Quorum sensing (map02024)

References:
  Slamti L and Lereclus D. A cell-cell signaling peptide activates the PlcR virulence regulon in bacteria of the Bacillus cereus group. EMBO J 21:4550-9 (2002) doi:10.1093/emboj/cdf450
